RHEA:78371: S-nitrosoglutathione + NADH + H(+) = S-(hydroxysulfenamide)glutathione + NAD(+)

Participants:
- S-nitrosoglutathione [S-nitrosoglutathione(1−)]: CHEBI:145544; formula C10H15N4O7S, charge -1; SMILES [NH3+][C@@H](CCC(=O)N[C@@H](CSN=O)C(=O)NCC(=O)[O-])C(=O)[O-]
- NADH [NADH(2−)]: CHEBI:57945; formula C21H27N7O14P2, charge -2; SMILES NC(=O)C1=CN([C@@H]2O[C@H](COP(=O)([O-])OP(=O)([O-])OC[C@H]3O[C@@H](n4cnc5c(N)ncnc54)[C@H](O)[C@@H]3O)[C@@H](O)[C@H]2O)C=CC1
- H(+) [hydron]: CHEBI:15378; formula H, charge 1; SMILES [H+]
- S-(hydroxysulfenamide)glutathione [S-(hydroxysulfenamide)glutathione(1−)]: CHEBI:229723; formula C10H17N4O7S, charge -1; SMILES [NH3+][C@@H](CCC(=O)N[C@@H](CSNO)C(=O)NCC(=O)[O-])C(=O)[O-]
- NAD(+) [NAD(1−)]: CHEBI:57540; formula C21H26N7O14P2, charge -1; SMILES NC(=O)c1ccc[n+]([C@@H]2O[C@H](COP(=O)([O-])OP(=O)([O-])OC[C@H]3O[C@@H](n4cnc5c(N)ncnc54)[C@H](O)[C@@H]3O)[C@@H](O)[C@H]2O)c1
Reaction SMILES (left to right): [NH3+][C@@H](CCC(=O)N[C@@H](CSN=O)C(=O)NCC(=O)[O-])C(=O)[O-].NC(=O)C1=CN([C@@H]2O[C@H](COP(=O)([O-])OP(=O)([O-])OC[C@H]3O[C@@H](N4C=NC5=C4N=CN=C5N)[C@H](O)[C@@H]3O)[C@@H](O)[C@H]2O)C=CC1.[H+]>>[NH3+][C@@H](CCC(=O)N[C@@H](CSNO)C(=O)NCC(=O)[O-])C(=O)[O-].NC(=O)C1=CC=C[N+]([C@@H]2O[C@H](COP(=O)([O-])OP(=O)([O-])OC[C@H]3O[C@@H](N4C=NC5=C4N=CN=C5N)[C@H](O)[C@@H]3O)[C@@H](O)[C@H]2O)=C1
Status: approved, chemically balanced.
Gene Ontology function: GO:0080007 S-nitrosoglutathione reductase (NADH) activity
Cross-references: MetaCyc RXN-17884

Enzymes curated in Swiss-Prot (34 proteins, 33 organisms):
- Arabidopsis thaliana (Mouse-ear cress): ADH2, Alcohol dehydrogenase class-3 (Q96533; physiological direction left-to-right; experimental; PMID:38308388)
- Escherichia coli (strain K12): frmA, S-(hydroxymethyl)glutathione dehydrogenase (P25437; physiological direction left-to-right; experimental; PMID:11260719)
- Mus musculus (Mouse): Adh5, Alcohol dehydrogenase class-3 (P28474; physiological direction left-to-right; experimental; PMID:11260719, PMID:14980227)
- Saccharomyces cerevisiae (strain ATCC 204508 / S288c) (Baker's yeast): SFA1, S-(hydroxymethyl)glutathione dehydrogenase (P32771; experimental; PMID:11260719)
- Aspergillus flavus (strain ATCC 200026 / FGSC A1120 / IAM 13836 / NRRL 3357 / JCM 12722 / SRRC 167): FDH1, S-(hydroxymethyl)glutathione dehydrogenase (P9WEE4; by similarity)
- Aspergillus oryzae (strain ATCC 42149 / RIB 40) (Yellow koji mold): FDH1, S-(hydroxymethyl)glutathione dehydrogenase (P0CL53; by similarity)
- Bos taurus (Bovine): ADH5, Alcohol dehydrogenase class-3 (Q3ZC42; physiological direction left-to-right; by similarity)
- Candida maltosa (Yeast): FDH1, S-(hydroxymethyl)glutathione dehydrogenase (Q06099; by similarity)
- Equus caballus (Horse): ADH5, Alcohol dehydrogenase class-3 (P19854; physiological direction left-to-right; by similarity)
- Escherichia coli (strain ATCC 8739 / DSM 1576 / NBRC 3972 / NCIMB 8545 / WDCM 00012 / Crooks): frmA, S-(hydroxymethyl)glutathione dehydrogenase (B1J085; physiological direction left-to-right; by similarity)
- Escherichia coli (strain SMS-3-5 / SECEC): frmA, S-(hydroxymethyl)glutathione dehydrogenase (B1LIP1; physiological direction left-to-right; by similarity)
- Escherichia coli (strain UTI89 / UPEC): frmA, S-(hydroxymethyl)glutathione dehydrogenase (Q1RFI7; physiological direction left-to-right; by similarity)
- Escherichia coli O139:H28 (strain E24377A / ETEC): frmA, S-(hydroxymethyl)glutathione dehydrogenase (A7ZIA4; physiological direction left-to-right; by similarity)
- Escherichia coli O157:H7: frmA, S-(hydroxymethyl)glutathione dehydrogenase (Q8X5J4; physiological direction left-to-right; by similarity)
- Escherichia coli O1:K1 / APEC: frmA, S-(hydroxymethyl)glutathione dehydrogenase (A1A835; physiological direction left-to-right; by similarity)
- Escherichia coli O6:H1 (strain CFT073 / ATCC 700928 / UPEC): frmA, S-(hydroxymethyl)glutathione dehydrogenase (Q8FKG1; physiological direction left-to-right; by similarity)
- Escherichia coli O6:K15:H31 (strain 536 / UPEC): frmA, S-(hydroxymethyl)glutathione dehydrogenase (Q0TKS7; physiological direction left-to-right; by similarity)
- Escherichia coli O9:H4 (strain HS): frmA, S-(hydroxymethyl)glutathione dehydrogenase (A7ZX04; physiological direction left-to-right; by similarity)
- Haemophilus influenzae (strain ATCC 51907 / DSM 11121 / KW20 / Rd): frmA, S-(hydroxymethyl)glutathione dehydrogenase (P44557; physiological direction left-to-right; by similarity)
- Homo sapiens (Human): ADH5, Alcohol dehydrogenase class-3 (P11766; physiological direction left-to-right; by similarity)
- Komagataella pastoris (Yeast) (Pichia pastoris): FLD1, S-(hydroxymethyl)glutathione dehydrogenase (O74685; by similarity)
- Methylobacter marinus: fdh, S-(hydroxymethyl)glutathione dehydrogenase (P47734; by similarity)
- Myxine glutinosa (Atlantic hagfish): Alcohol dehydrogenase class-3 (P80360; physiological direction left-to-right; by similarity)
- Oryctolagus cuniculus (Rabbit): ADH5, Alcohol dehydrogenase class-3 (O19053; physiological direction left-to-right; by similarity)
- Paracoccus denitrificans: flhA, S-(hydroxymethyl)glutathione dehydrogenase (P45382; by similarity)
- Photobacterium damsela subsp. piscicida (Pasteurella piscicida): frmA, S-(hydroxymethyl)glutathione dehydrogenase (P39450; physiological direction left-to-right; by similarity)
- Rattus norvegicus (Rat): Adh5, Alcohol dehydrogenase class-3 (P12711; physiological direction left-to-right; by similarity)
- Saara hardwickii (Indian spiny-tailed lizard) (Uromastyx hardwickii): Alcohol dehydrogenase class-3 (P80467; physiological direction left-to-right; by similarity)
- Schizosaccharomyces pombe (strain 972 / ATCC 24843) (Fission yeast): SPCC13B11.04c, Putative S-(hydroxymethyl)glutathione dehydrogenase 2 (O74540; by similarity); SPBC1539.07c, Probable S-(hydroxymethyl)glutathione dehydrogenase 1 (P78870; by similarity)
- Scyliorhinus canicula (Small-spotted catshark) (Squalus canicula): Alcohol dehydrogenase class-3 (P86884; physiological direction left-to-right; by similarity)
- Shigella sonnei (strain Ss046): frmA, S-(hydroxymethyl)glutathione dehydrogenase (Q3Z550; physiological direction left-to-right; by similarity)
- Sparus aurata (Gilthead sea bream): Alcohol dehydrogenase class-3 (P79896; physiological direction left-to-right; by similarity)
- Synechocystis sp. (strain ATCC 27184 / PCC 6803 / Kazusa): frmA, S-(hydroxymethyl)glutathione dehydrogenase (P73138; physiological direction left-to-right; by similarity)

Literature: PMID:38308388, PMID:9531510, PMID:11260719
